Regulon: sigD regulon
Organism: Bacillus subtilis subsp. subtilis str. 168
Source: Abasy Atlas
Regulator gene: BSU16470, RNA polymerase sigma-28 factor (sigma-D)

Activated targets (123):
- xkdA (BSU12500), phage-like element PBSX protein XkdA: weak evidence
- ytlR (BSU29940), lipid kinase YtlR: weak evidence
- ytlQ (BSU29950), hypothetical protein: weak evidence
- ytlP (BSU29960), hypothetical protein: weak evidence
- yoaH (BSU18610), methyl-accepting chemotaxis protein YoaH: weak evidence
- dltA (BSU38500), D-alanine--poly(phosphoribitol) ligase subunit 1: weak evidence
- BSU_misc_RNA_82, miscRNA: weak evidence
- yoyG (BSU19749), hypothetical protein: weak evidence
- dltB (BSU38510), protein DltB: weak evidence
- fliF (BSU16210), flagellar M-ring protein: weak evidence
- dltD (BSU38530), poly D-alanine transfer protein DltD: weak evidence
- yjbJ (BSU11570), murein lytic transglycosylase YjbJ: weak evidence
- hag (BSU35360), flagellin: weak evidence
- yfmS (BSU07360), sensory transducer protein YfmS: weak evidence
- ylxG (BSU16280), flagellar hook capping protein: weak evidence
- ylxF (BSU16260), FlaA locus 22.9 kDa protein: weak evidence
- yvyF (BSU35440), hypothetical protein: weak evidence
- yvyG (BSU35420), hypothetical protein: weak evidence
- yvyD (BSU35310), sigma-54 modulation protein: weak evidence
- ylxH (BSU16410), flagellum site-determining protein YlxH: weak evidence
- yvyC (BSU35350), hypothetical protein: weak evidence
- lytC (BSU35620), N-acetylmuramoyl-L-alanine amidase LytC: weak evidence
- divIC (BSU00620), cell division protein DivIC: weak evidence
- yjcM (BSU11910), hypothetical protein: weak evidence
- cgeC (BSU19770), spore maturation protein CgeC: weak evidence
- cgeE (BSU19750), N-acetyltransferase CgeE: weak evidence
- cgeD (BSU19760), spore maturation protein CgeD: weak evidence
- csrA (BSU35370), carbon storage regulator homolog: weak evidence
- yjcP (BSU11940), hypothetical protein: weak evidence
- yjcQ (BSU11950), hypothetical protein: weak evidence
- ybdO (BSU02050), hypothetical protein: weak evidence
- yvaQ (BSU33690), sensory transducer protein YvaQ: weak evidence
- yviE (BSU35390), hypothetical protein: weak evidence
- flhP (BSU36390), flagellar hook-basal body complex protein FlhP: weak evidence
- rnhB (BSU16060), ribonuclease HII: weak evidence
- flhB (BSU16380), flagellar biosynthetic protein FlhB: weak evidence
- flhA (BSU16390), flagellar biosynthesis protein FlhA: weak evidence
- flhF (BSU16400), flagellar biosynthesis protein FlhF: weak evidence
- comFA (BSU35470), ComF operon protein 1: weak evidence
- flhO (BSU36400), flagellar hook-basal body complex protein FlhO: weak evidence
- sigA (BSU25200), RNA polymerase sigma factor RpoD: weak evidence
- cheW (BSU16440), chemotaxis protein CheW: weak evidence
- sigD (BSU16470), RNA polymerase sigma-D factor: weak evidence
- cheY (BSU16330), chemotaxis protein CheY: weak evidence
- cheD (BSU16460), chemoreceptor glutamine deamidase CheD: weak evidence
- cheB (BSU16420), chemotaxis response regulator protein-glutamate methylesterase: weak evidence
- cheC (BSU16450), Chey-P phosphatase CheC: weak evidence
- cheA (BSU16430), chemotaxis protein CheA: weak evidence
- ylzI (BSU16299), hypothetical protein: weak evidence
- yabP (BSU00600), spore protein YabP: weak evidence
- yabQ (BSU00610), spore protein YabQ: weak evidence
- yabR (BSU00630), hypothetical protein: weak evidence
- tlpA (BSU31250), methyl-accepting chemotaxis protein TlpA: weak evidence
- tlpB (BSU31230), methyl-accepting chemotaxis protein TlpB: weak evidence
- tlpC (BSU03440), methyl-accepting chemotaxis protein TlpC: weak evidence
- yabM (BSU00570), membrane protein: weak evidence
- yabN (BSU00580), hypothetical protein: weak evidence
- yabO (BSU00590), hypothetical protein: weak evidence
- lytD (BSU35780), beta-N-acetylglucosaminidase: weak evidence
- lytF (BSU09370), peptidoglycan endopeptidase LytF: weak evidence
- lytA (BSU35640), membrane-bound protein LytA: weak evidence
- yfmT (BSU07350), aldehyde dehydrogenase YfmT: weak evidence
- lytB (BSU35630), amidase enhancer: weak evidence
- pgdS (BSU35860), gamma-dl-glutamyl hydrolase: weak evidence
- degR (BSU21940), regulatory protein DegR: weak evidence
- ywzH (BSU38499), membrane protein: weak evidence
- new_4164565_4165231: weak evidence
- yjfB (BSU12120), hypothetical protein: weak evidence
- fliY (BSU16320), flagellar motor switch phosphatase FliY: weak evidence
- fliZ (BSU16340), flagellar biosynthetic protein FliZ: weak evidence
- fliT (BSU35320), flagellar protein FliT: weak evidence
- fliW (BSU35380), assembly factor of the flagellum: weak evidence
- fliQ (BSU16360), flagellar biosynthetic protein FliQ: weak evidence
- fliP (BSU16350), flagellar biosynthetic protein FliP: weak evidence
- fliS (BSU35330), flagellar protein FliS: weak evidence
- fliR (BSU16370), flagellar biosynthetic protein FliR: weak evidence
- fliM (BSU16310), flagellar motor switch protein FliM: weak evidence
- mcpA (BSU31240), methyl-accepting chemotaxis protein McpA: weak evidence
- mcpB (BSU31260), methyl-accepting chemotaxis protein McpB: weak evidence
- mcpC (BSU13950), methyl-accepting chemotaxis protein McpC: weak evidence
- fliI (BSU16240), flagellum-specific ATP synthase: weak evidence
- fliH (BSU16230), flagellar assembly protein FliH: weak evidence
- fliK (BSU16270), flagellar hook-length control protein: weak evidence
- fliJ (BSU16250), flagellar FliJ protein: weak evidence
- fliE (BSU16200), flagellar hook-basal body complex protein FliE: weak evidence
- fliD (BSU35340), flagellar hook-associated protein 2: weak evidence
- fliG (BSU16220), flagellar motor switch protein FliG: weak evidence
- dltC (BSU38520), D-alanine--poly(phosphoribitol) ligase subunit 2: weak evidence
- hemAT (BSU10380), heme-based aerotactic transducer HemAT: weak evidence
- dltE (BSU38540), oxidoreductase: weak evidence
- ywcH (BSU38100), hypothetical protein: weak evidence
- yvzG (BSU35319), hypothetical protein: weak evidence
- yvbI (BSU33870), hypothetical protein: weak evidence
- ykoW (BSU13420), diguanylate cyclase: weak evidence
- motA (BSU13690), motility protein A: weak evidence
- motB (BSU13680), motility protein B: weak evidence
- yscB (BSU28890), hypothetical protein: weak evidence
- nfrA1 (BSU38110), FMN-containing NADPH-linked nitro/flavin reductase: weak evidence
- yxkC (BSU38850), hypothetical protein: weak evidence
- new_3631609_3631729_c: weak evidence
- yxkH (BSU38800), polysaccharide deacetylase: weak evidence
- swrAA (BSU35230), pseudo: weak evidence
- cheV (BSU14010), chemotaxis protein CheV: weak evidence
- BSU35239, pseudo: weak evidence
- minJ (BSU35220), cell division topological determinant MinJ: weak evidence
- yqaS (BSU26200), hypothetical protein: weak evidence
- yqaR (BSU26210), hypothetical protein: weak evidence
- ylqH (BSU16080), hypothetical protein: weak evidence
- amyX (BSU29930), pullulanase: weak evidence
- fliL (BSU16300), flagellar protein FliL: weak evidence
- ylqB (BSU15960), hypothetical protein: weak evidence
- epr (BSU38400), minor extracellular protease epr: weak evidence
- swrB (BSU16480), coupling factor for flagellin transcription and translation: weak evidence
- ylqG (BSU16070), hypothetical protein: weak evidence
- flgC (BSU16190), flagellar basal-body rod protein FlgC: weak evidence
- flgB (BSU16180), flagellar basal body rod protein FlgB: weak evidence
- flgG (BSU16290), flagellar basal-body rod protein FlgG: weak evidence
- cwlS (BSU19410), D-gamma-glutamyl-meso-diaminopimelic acid endopeptidase CwlS: weak evidence
- comFB (BSU35460), ComF operon protein 2: weak evidence
- comFC (BSU35450), ComF operon protein 3: weak evidence
- flgK (BSU35410), flagellar hook-associated protein 1: weak evidence
- flgM (BSU35430), negative regulator of flagellin synthesis: weak evidence
- flgL (BSU35400), flagellar hook-associated protein 3: weak evidence
